Pathway figure: Fungal sphingolipids: role in the regulation of virulence and potential as targets for future antifungal therapies
Paper: Fungal sphingolipids: role in the regulation of virulence and potential as targets for future antifungal therapies. Caroline Mota Fernandes, et al. Expert Rev Anti Infect Ther. ;18(11):1083-1092. PMC7657966, F2

Caption: (A) Structure of dihydrosphingosine, glucosylceramide (GlcCer) and inositol phosphorylceramide (IPC). The sugar and the long-chain base in GlcCer are highlighted in green and blue, respectively. The C8-unsaturation and C9-methyl group, present in the fungal but not in the mammalian GlcCer, are shown in gray. (B) The sphingolipid synthesis pathway in fungi. Inhibitors of SL production are highlighted in red and include: myriocin (targets Spt); fumonisin B1 and australifungin (targets ceramide synthases); aureobasidin A, khafrefungin and galbonolide A (targets the Ipc synthase); PDMP analogs and acylhydrazones (targets GlcCer synthase).
